Pachyonychia congenita
KEGG disease H00684
Category: Congenital malformation

Pachyonychia congenita (PC) is a group of autosomal dominant skin disorders characterized by hypertrophic nail dystrophy accompanied by other features of ectodermal dysplasia, prominently painful palmoplantar keratoderma. Additional clinical features include follicular hyperkeratosis, leukokeratosis of the oral mucosa, and various cysts (steatocysts and pilosebaceous cysts). It is caused by a mutation in one of four keratin genes KRT6A, KRT6B, KRT16, or KRT17.

Genes
- (PC1) KRT16 (keratin 16)
- (PC2) KRT17 (keratin 17)
- (PC3) KRT6A (keratin 6A)
- (PC4) KRT6B (keratin 6B)

Pathways
- Estrogen signaling pathway (hsa04915)

Subgroups
- Jadassohn-Lewandowsky syndrome
- Jackson-Lawler syndrome

Classification
- Human diseases in ICD-11 classification > 20 Developmental anomalies > Multiple developmental anomalies or syndromes > LD27  Syndromes with skin or mucosal anomalies as a major feature

Cross-references
- ICD-11: LD27.Y
- MeSH: D053549
- OMIM: 167200 167210 615726 615728

References
- McLean WH and Moore CB. Keratin disorders: from gene to therapy. Hum Mol Genet 20:R189-97 (2011) doi:10.1093/hmg/ddr379
- Wilson NJ et al. A large mutational study in pachyonychia congenita. J Invest Dermatol 131:1018-24 (2011) doi:10.1038/jid.2011.20
- Bowden PE et al. Mutation of a type II keratin gene (K6a) in pachyonychia congenita. Nat Genet 10:363-5 (1995) PMID:7545493
- McLean WH et al. Keratin 16 and keratin 17 mutations cause pachyonychia congenita. Nat Genet 9:273-8 (1995) PMID:7539673
- Smith FJ et al. A mutation in human keratin K6b produces a phenocopy of the K17 disorder pachyonychia congenita type 2. Hum Mol Genet 7:1143-8 (1998) PMID:9618173
